A human signalling or metabolic network element (an asterisk marks a variant)

[Definition]
SseL -| NFKBIA

[Steps]
Step 1: SseL (elaD) inhibits NFKBIA.

[Perturbants]
* K18015 (SseL)  elaD; deubiquitinase

[Genes]
* NFKBIA; NFKB inhibitor alpha (GeneID 4792)

Name of this network: Salmonella SseL to TNF-NFKB signaling pathway
KEGG network element N01116, Homo sapiens
Type: Pathogen

[Network maps]
* TNF signaling (nt06516)
* Salmonella (nt06181)

[Pathways]
* Salmonella infection (hsa05132)

[Diseases]
* Salmonellosis (H00113)

[References]
* Le Negrate G et al. Salmonella secreted factor L deubiquitinase of Salmonella typhimurium inhibits NF-kappaB, suppresses IkappaBalpha ubiquitination and modulates innate immune responses. J Immunol 180:5045-56 (2008) PMID:18354230
